Original model (left panel) proposed for Tor1,2 regulation of Gln3 phosphorylation and localization (, ) as well as influence of methionine sulfoximine (Msx) on Tor pathway regulation ()
Stress-Responsive Gln3 Localization In S. cerevisiae Is Separable From and Can Overwhelm Nitrogen Source Regulation. Jennifer J. Tate, et al. J Biol Chem. ;282(25):18467-18480. PMC2269007, F1

Original model (left panel) proposed for Tor1,2 regulation of Gln3 phosphorylation and localization (, ) as well as influence of methionine sulfoximine (Msx) on Tor pathway regulation (). A more recent version of the Tor regulatory pathway incorporating data from Jacinto et al. (), Loewith et al. () Re-inke et al. (), Rohde et al. () Wang et al. (), and Yan et al. (). For the sake of simplicity neither model is exhaustive in detailing all of the known components and/or protein-protein interactions and protein modifications.

Candidate Homo sapiens genes, from OCR of the figure and alias matching: SKAP2, RORC, CRTC1
